CDP-4-dehydro-6-deoxyglucose reductase
Rhea reaction RHEA:19653

Enzyme classification: EC 1.17.1.1, CDP-4-dehydro-6-deoxyglucose reductase
Equation: CDP-4-dehydro-3,6-dideoxy-alpha-D-glucose + NAD(+) + H2O = CDP-4-dehydro-6-deoxy-alpha-D-glucose + NADH + H(+)
Left side:
- CDP-4-dehydro-3,6-dideoxy-alpha-D-glucose [CDP-4-dehydro-3,6-dideoxy-α-D-glucose(2−)]: CHEBI:70783; formula C15H21N3O14P2, charge -2; SMILES C[C@H]1O[C@H](OP(=O)([O-])OP(=O)([O-])OC[C@H]2O[C@@H](n3ccc(N)nc3=O)[C@H](O)[C@@H]2O)[C@H](O)CC1=O
- NAD(+) [NAD(1−)]: CHEBI:57540; formula C21H26N7O14P2, charge -1; SMILES NC(=O)c1ccc[n+]([C@@H]2O[C@H](COP(=O)([O-])OP(=O)([O-])OC[C@H]3O[C@@H](n4cnc5c(N)ncnc54)[C@H](O)[C@@H]3O)[C@@H](O)[C@H]2O)c1
- H2O [water]: CHEBI:15377; formula H2O, charge 0; SMILES O
Right side:
- CDP-4-dehydro-6-deoxy-alpha-D-glucose [CDP-4-dehydro-6-deoxy-α-D-glucose(2−)]: CHEBI:138808; formula C15H21N3O15P2, charge -2; SMILES C[C@H]1O[C@H](OP(=O)([O-])OP(=O)([O-])OC[C@H]2O[C@@H](n3ccc(N)nc3=O)[C@H](O)[C@@H]2O)[C@H](O)[C@@H](O)C1=O
- NADH [NADH(2−)]: CHEBI:57945; formula C21H27N7O14P2, charge -2; SMILES NC(=O)C1=CN([C@@H]2O[C@H](COP(=O)([O-])OP(=O)([O-])OC[C@H]3O[C@@H](n4cnc5c(N)ncnc54)[C@H](O)[C@@H]3O)[C@@H](O)[C@H]2O)C=CC1
- H(+) [hydron]: CHEBI:15378; formula H, charge 1; SMILES [H+]
Reaction SMILES (left to right): C[C@H]1O[C@H](OP(=O)([O-])OP(=O)([O-])OC[C@H]2O[C@@H](N3C=CC(N)=NC3=O)[C@H](O)[C@@H]2O)[C@H](O)CC1=O.NC(=O)C1=CC=C[N+]([C@@H]2O[C@H](COP(=O)([O-])OP(=O)([O-])OC[C@H]3O[C@@H](N4C=NC5=C4N=CN=C5N)[C@H](O)[C@@H]3O)[C@@H](O)[C@H]2O)=C1.[H]O[H]>>C[C@H]1O[C@H](OP(=O)([O-])OP(=O)([O-])OC[C@H]2O[C@@H](N3C=CC(N)=NC3=O)[C@H](O)[C@@H]2O)[C@H](O)[C@@H](O)C1=O.NC(=O)C1=CN([C@@H]2O[C@H](COP(=O)([O-])OP(=O)([O-])OC[C@H]3O[C@@H](N4C=NC5=C4N=CN=C5N)[C@H](O)[C@@H]3O)[C@@H](O)[C@H]2O)C=CC1.[H+]
Status: approved, chemically balanced.
Cross-references: MetaCyc 1.17.1.1-RXN; KEGG R03391

Literature: PMID:4152100, PMID:4389672, PMID:7826006
